MNXR106632: bezoyl-CoA:L-ornithine N-benzoyltransferase

Reaction: 2 benzoyl-CoA + L-ornithine = 2 H(+) + 2 CoA + N(2),N(5)-dibenzoyl-L-ornithine
Mass and charge balanced.
EC numbers: 2.3.1.127 (ornithine N-benzoyltransferase)

The same reaction in each source database:
- KEGG R00664 (bezoyl-CoA:L-ornithine N-benzoyltransferase): 2 Benzoyl-CoA + L-Ornithine <=> 2 CoA + N2,N5-Dibenzoyl-L-ornithine
- MetaCyc ORNITHINE-N-BENZOYLTRANSFERASE-RXN: L-ornithine + 2 benzoyl-CoA = 2 H+ + N2,N5-dibenzoyl-L-ornithine + 2 coenzyme A
- Rhea 16929: 2 benzoyl-CoA + L-ornithine = N(2),N(5)-dibenzoyl-L-ornithine + 2 CoA + 2 H(+)
- ModelSEED rxn00464 (Bezoyl-CoA:L-ornithine N-benzoyltransferase; R00664; benzoyl-CoA:L-ornithine N-benzoyltransferase; ornithine N-acyltransferase; ornithine N-benzoyltransferase): Ornithine + 2 Benzoyl-CoA = 2 CoA + 2 H+ + L-Ornithuric acid
